3-methylbutyl acetate acetohydrolase
KEGG reaction R12516

## Equation
Isoamyl acetate + H2O <=> 3-Methylbutanol + Acetate

## Compounds
- H2O (C00001, H2O)
- Acetate (C00033, C2H4O2)
- 3-Methylbutanol (C07328, C5H12O)
- Isoamyl acetate (C12296, C7H14O2)

## Substrate-product pairs
- Acetate / Isoamyl acetate (RC00020)
- 3-Methylbutanol / Isoamyl acetate (RC00041)

## Enzymes
- isoamyl acetate esterase (EC 3.1.1.112)

## Cross-references
- RHEA: 60439
